EC 1.5.1.21: 1-piperideine-2-carboxylate/1-pyrroline-2-carboxylate reductase (NADPH)

Reaction catalysed:
- L-pipecolate + NADP(+) = Delta(1)-piperideine-2-carboxylate + NADPH + H(+)
- L-proline + NADP(+) = 1-pyrroline-2-carboxylate + NADPH + H(+)
Other names: Delta(1)-piperideine-2-carboxylate reductase; Pyr2C reductase
Comments:
- The enzyme is involved in the catabolism of D-lysine and D-proline in bacteria that belong to the Pseudomonas genus.
- In contrast to EC 1.5.1.1, which shows similar activity with NADPH and NADH, this enzyme is specific for NADPH.
- Formerly EC 1.5.1.14.
Class: Oxidoreductases (EC 1.-.-.-) > Acting on the CH-NH group of donors (EC 1.5.-.-) > With NAD(+) or NADP(+) as acceptor (EC 1.5.1.-)
Rhea reactions: L-pipecolate + NADP(+) = Delta(1)-piperideine-2-carboxylate + NADPH + H(+) (RHEA:12524); L-proline + NADP(+) = 1-pyrroline-2-carboxylate + NADPH + H(+) (RHEA:20317)

Swiss-Prot proteins (3 in 3 organisms):
- Pseudomonas aeruginosa (strain ATCC 15692 / DSM 22644 / CIP 104116 / JCM 14847 / LMG 12228 / 1C / PRS 101 / PAO1): lhpD (Q9I492)
- Pseudomonas putida (Arthrobacter siderocapsulatus): dpkA (Q5FB93)
- Pseudomonas syringae pv. tomato: dpkA (Q4U331)
